OptFlux repository model iYali4: Folate biosynthesis
Organism: Yarrowia lipolytica CLIB122
13 reactions and 9 genes.

1. 4-amino-4-deoxychorismate synthase (66), EC 2.6.1.85
   chorismate_C10H10O6 + L-glutamine_C5H10N2O3 => L-glutamate_C5H9NO4 + 4-amino-4-deoxychorismate_C10H11NO5  (cytoplasm)
   Genes: YALI0A05379g

2. 4-aminobenzoate synthase (67), EC 4.1.3.38
   4-amino-4-deoxychorismate_C10H11NO5 => pyruvate_C3H4O3 + H+_p+1 + 4-aminobenzoate_C7H7NO2  (cytoplasm)
   Genes: YALI0D16269g

3. dihydrofolate reductase (344), EC 1.5.1.3
   H+_p+1 + NADPH_C21H30N7O17P3 + dihydrofolic acid_C19H19N7O6 => NADP(+)_C21H28N7O17P3 + THF_C19H23N7O6  (cytoplasm)
   Genes: YALI0C12771g

4. tetrahydrofolate:L-glutamate gamma-ligase (ADP-forming) (1031), EC 6.3.2.17
   L-glutamate_C5H9NO4 + ATP_C10H16N5O13P3 + THF_C19H23N7O6 <=> H+_p+1 + phosphate_H3O4P + ADP_C10H15N5O10P2 + 5,6,7,8-tetrahydrofolyl-L-glutamic acid_C24H30N8O9  (cytoplasm)
   Genes: YALI0A10032g or YALI0E24497g

5. dihydrofolate synthase (346), EC 6.3.2.17
   L-glutamate_C5H9NO4 + ATP_C10H16N5O13P3 + 7,8-dihydropteroate => H+_p+1 + phosphate_H3O4P + ADP_C10H15N5O10P2 + dihydrofolic acid_C19H19N7O6  (cytoplasm)
   Genes: YALI0A10032g or YALI0E24497g

6. dihydroneopterin aldolase (347), EC 4.1.2.25
   7,8-dihydroneopterin_C9H13N5O4 => 2-amino-6-(hydroxymethyl)-7,8-dihydropteridin-4-ol_C7H9N5O2 + glycolaldehyde_C2H4O2  (mitochondrion)
   Genes: YALI0A02541g

7. 2-amino-4-hydroxy-6-hydroxymethyldihydropteridine diphosphokinase (17), EC 2.7.6.3
   2-amino-6-(hydroxymethyl)-7,8-dihydropteridin-4-ol_C7H9N5O2 + ATP_C10H16N5O13P3 => H+_p+1 + (2-amino-4-hydroxy-7,8-dihydropteridin-6-yl)methyl trihydrogen diphosphate_C7H11N5O8P2 + AMP_C10H14N5O7P  (mitochondrion)
   Genes: YALI0A02541g

8. dihydrofolate reductase (345), EC 1.5.1.3
   H+_p+1 + NADPH_C21H30N7O17P3 + dihydrofolic acid_C19H19N7O6 => THF_C19H23N7O6 + NADP(+)_C21H28N7O17P3  (mitochondrion)
   Genes: YALI0C12771g

9. dihydropteroate synthase (351), EC 2.5.1.15
   (2-amino-4-hydroxy-7,8-dihydropteridin-6-yl)methyl trihydrogen diphosphate_C7H11N5O8P2 + 4-aminobenzoate_C7H7NO2 => diphosphate_H4O7P2 + 7,8-dihydropteroate  (mitochondrion)
   Genes: YALI0A02541g

10. dihydropteroate synthase (350), EC 2.5.1.15
   2-amino-6-(hydroxymethyl)-7,8-dihydropteridin-4-ol_C7H9N5O2 + 4-aminobenzoate_C7H7NO2 => H2O_H2O + 7,8-dihydropteroate  (mitochondrion)
   Genes: YALI0A02541g

11. dihydroneopterin monophosphate dephosphorylase (348), EC 3.6.1.-
   H2O_H2O + 7,8-dihydroneopterin 3'-phosphate_C9H14N5O7P => phosphate_H3O4P + 7,8-dihydroneopterin_C9H13N5O4  (cytoplasm)
   Genes: YALI0E33495g

12. GTP cyclohydrolase I (524), EC 3.5.4.16
   H2O_H2O + GTP_C10H16N5O14P3 => H+_p+1 + formate_CH2O2 + 7,8-dihydroneopterin 3'-triphosphate_C9H16N5O13P3  (cytoplasm)
   Genes: YALI0A10310g

13. alkaline phosphatase (dihydroneopterin) (188), EC 3.1.3.1
   3 H2O_H2O + 7,8-dihydroneopterin 3'-triphosphate_C9H16N5O13P3 => 2 H+_p+1 + 3 phosphate_H3O4P + 7,8-dihydroneopterin_C9H13N5O4  (cytoplasm)
   Genes: YALI0F16709g